Kinase: Tesk1 (testis associated actin remodelling kinase 1)
Organism: Rattus norvegicus
Source: PhosphoSitePlus kinase-substrate dataset
Notation: residue and position, then seven residues on each side, with modifiable residues in lower case

Substrates (1):
- Tesk1 (testis associated actin remodelling kinase 1): S215 EPLAVVGsPYWMAPE in PK_Tyr_Ser-Thr (in vitro)
